Target: CNGA1
Organism: Homo sapiens
Identifier: P29973
Protein name: Cyclic nucleotide-gated channel alpha-1

Regulation collected from pathway and interaction resources:
1. Signalling regulators without a cited paper, each inhibits CNGA1: GNAT1, PDE6A, PDE6B, PDE6G [Wang]
2. AR (Androgen receptor) regulates transcription of CNGA1 [HTRIdb; PMID 20610535]
3. 135398570 acts on CNGA1 [Guide2Pharma; PMID 12467592, 1379636, 7479749, 7526403, 7530019, 9512030, 9874685]
4. Binding partners, no direction known: CNGB1 [HINT, Wang; PMID 34699778]

Intercellular roles and location: intracellular, ion channel, plasma membrane, receptor, transmembrane, transporter